Curated chemical-gene interactions, Comparative Toxicogenomics Database
Organism: Homo sapiens

Effects on cell and tissue processes:
- [cylindrospermopsin affects lipid biosynthetic process] which affects the abundance of the compound, in Hep G2 Cells, Spheroids, Cellular (PMID 38735451)

Compound: dihexosylceramide (MeSH C012905)
